MNXR132434: reaction in the MetaNetX namespace

Reaction: Met-enkephalin (MNXM12239) + Diprenorphine (MNXM737479) = Enzyme-ligand complex (MNXM162296)
Not balanced or not checked.

The same reaction in each source database:
- SABIO-RK 13890: MET-enkephalin + Diprenorphine = Enzyme-ligand complex
